EC 2.7.3.4: taurocyamine kinase (BRENDA) (part 1 of 2)
Reaction: ATP + Taurocyamine = ADP + N-phosphotaurocyamine
Class: Transferases > Transferring phosphorus-containing groups > Phosphotransferases with a nitrogenous group as acceptor
Synonyms: ATP:taurocyamine phosphotransferase, CsTK, guanidino kinase, hypotaurocyamine kinase, kinase (phosphorylating), taurocyamine, kinase, taurocyamine (phosphorylating), MiTK, More, phosphagen kinase, PK1, PK2, SmGK, taurocyamine kinase, taurocyamine phosphotransferase, TK, TPK
KEGG pathways: Arginine and proline metabolism; Taurine and hypotaurine metabolism
MetaCyc pathways: creatine phosphate biosynthesis

Surholt, B. Taurocyamine kinase from body-wall musculature of the lugworm Arenicola marina (1979), Eur. J. Biochem., 93, 279-285.
Organisms: Arenicola marina
Substrates and products: ATP + taurocyamine <=> ADP + N-phosphotaurocyamine
Metals and ions: Mg2+ (required, maximal activity at 10 mM)
KM: 0.1 mM for N-taurocyamine (pH 8.0, 25°C); 0.83 mM for N-phosphotaurocyamine (pH 7.2, 25°C); 1.2 mM for ADP (pH 7.2, 25°C); 3.3 mM for ATP (pH 8.0, 25°C)
Specific activity: 1283 µmol/min/mg
Localisation: cytosol; mitochondrion
Source tissue: body wall muscle
Subunits: SDS-PAGE reveals 3 protein bands: 11000 Da, 13000-14000 Da and 21000-22000 Da
Molecular weight: 59000 Da (gel filtration); 61000 Da (ultracentrifugation)
pH optimum: 7.2 (synthesis of ATP); 8 (synthesis of phosphotaurocyamine)
pH range: 6.2-8 (pH 6.2: about 30% of maximal activity, pH 8.0: about 50% of maximal activity, synthesis of ATP); 7.2-8.7 (pH 7.2: about 40% of maximal activity, pH 8.7: about 40% of maximal activity, synthesis of phosphotaurocyamine)
Temperature optimum: 33 °C
Temperature range: 20-45 °C (20°C: 70% of maximal activity, 45°C: less than 45% of maximal activity)
pI: separation of 8 bands between pH 6.2 and pH 7.8 with taurocyamine kinase activity, the highest activity appears at pH 7.3
pH stability: 6-9 (stable)
Stability: glycerol does not stabilize; unstable to freezing; Unstable to lyophilization
Storage: -20°C, no decrease of activity when the crude extract is kept frozen for several months; 0°C, 0.1 M phosphate buffer, pH 7.2, saturated with mannitol, 0.02% NaN3, stable for more than 2 months

Kassab, R.; Pradel, L.A.; van Thoai, N. ATP:taurocyamine and ATP:lombricine phosphotransferases. Purification and study of SH groups (1965), Biochim. Biophys. Acta, 99, 397-405.
Organisms: Arenicola marina
Substrates and products: ATP + taurocyamine -> ADP + N-phosphotaurocyamine
Inhibitors (-): Chloroacetophenone; monoiodoacetate; NEM; PCMB
Source tissue: muscle
Molecular weight: 80000 Da (gel filtration)
Storage: 0°C, 0.033 M phosphate buffer, pH 7, or 0.05 M Tris-HCl buffer, pH 7.5, or 0.01 M glycylglycine buffer, pH 7, several weeks stable, or in 75% saturated ammonium sulfate solution, pH 8, stable for several months

van Thoai, N.; Robin, Y.; Pradel, L.A. Hypotaurocyamine phosphokinase comparaison avec la taurocyamine phosphokinase (1963), Biochim. Biophys. Acta, 73, 437-444.
Organisms: Arenicola marina
Substrates and products: ADP + phosphocreatine -> ATP + creatine (low activity); ATP + glycocyamine <=> ADP + N-phosphoglycocyamine (low activity); ATP + guanidopropionic acid -> ADP + N-phosphoguanidinopropionic acid (low activity); ATP + hypotaurocyamine <=> ADP + N-phosphohypotaurocyamine; ATP + lombricine -> ADP + N-phospholombricine (low activity); ATP + taurocyamine -> ADP + N-phosphotaurocyamine
Source tissue: muscle
pH optimum: 6.8 (reaction with phosphotaurocyamine or hypophosphotaurocyamine); 8.5 (reaction with hypotaurocyamine); 9 (reaction with taurocyamine)
pH range: 7.7-9.5 (pH 7.7: about 60% of maximal activity, pH 9.5: about 60% of maximal activity, synthesis of hypophosphotaurocyamine); 7.7-9.5 (pH 7.7: about 50% of maximal activity, pH 9.5: about 70% of maximal activity, synthesis of phosphotaurocyamine)

Uda, K.; Saishoji, N.; Ichinari, S.; Ellington, W.R.; Suzuki, T. Origin and properties of cytoplasmic and mitochondrial isoforms of taurocyamine kinase (2005), FEBS J., 272, 3521-3530.
Organisms: Arenicola brasiliensis
Protein: Q4AEC5, Q4AEC6
Natural substrates and products: ATP + taurocyamine -> ADP + N-phosphotaurocyamine; ATP + taurocyamine -> ADP + N-phosphotaurocyamine (key role in the interconnection between energy production and utilization in animals)
Substrates and products: ATP + glycocyamine -> ADP + N-phosphoglycocyamine (no activity); ATP + glycocyamine -> ADP + N-phosphoglycocyamine (7% of taurocyamine activity); ATP + lombricine -> ADP + N-phospholombricine (30% of taurocyamine activity); ATP + lombricine -> ADP + N-phospholombricine (9% of taurocyamine activity)
Specific activity: 1.32 µmol/min/mg (glycocyamine); 2.541 µmol/min/mg (lombricine); 5.16 µmol/min/mg (lombricine); 17.82 µmol/min/mg (taurocyamine); 28.71 µmol/min/mg (taurocyamine)
Localisation: cytoplasm; mitochondrion
Source tissue: body wall muscle
Molecular weight: 41350 Da (calculated from amino acid sequence); 46200 Da (calculated from amino acid sequence)
pI: 7.62 (calculated); 8.55 (calculated)
Cloning: expression in Escherichia coli TB1
Purification: recombinant protein is purified by affinity chromatography using amylose resin
Names used: MiTK; taurocyamine kinase; TK

Uda, K.; Tanaka, K.; Bailly, X.; Zal, F.; Suzuki, T. Phosphagen kinase of the giant tubeworm Riftia pachyptila. Cloning and expression of cytoplasmic and mitochondrial isoforms of taurocyamine kinase (2005), Int. J. Biol. Macromol., 37, 54-60.
Organisms: Arenicola brasiliensis, Riftia pachyptila
Protein: Q4AEC7, Q4AEC8 [Riftia pachyptila]
Natural substrates and products: ATP + taurocyamine -> ADP + N-phosphotaurocyamine (key role in the interconnection between energy production and utilization in animals) [Riftia pachyptila, Arenicola brasiliensis]
Substrates and products: ATP + arginine -> ADP + ? (2.9% of taurocyamine activity) [Riftia pachyptila]; ATP + glycocyamine -> ADP + N-phosphoglycocyamine (no activity) [Riftia pachyptila]; ATP + glycocyamine -> ADP + N-phosphoglycocyamine (35% of taurocyamine activity) [Riftia pachyptila]; ATP + lombricine -> ADP + N-phospholombricine (21% of taurocyamine activity) [Riftia pachyptila]; ATP + lombricine -> ADP + N-phospholombricine (31% of taurocyamine activity) [Riftia pachyptila]; ATP + taurocyamine -> ADP + N-phosphotaurocyamine [Riftia pachyptila, Arenicola brasiliensis]
KM: 0.881 mM for Taurocyamine [Arenicola brasiliensis]; 2.12 mM for Taurocyamine [Riftia pachyptila]; 4.01 mM for Taurocyamine [Arenicola brasiliensis]
kcat: 9.43 s-1 for Taurocyamine [Arenicola brasiliensis]; 12.5 s-1 for Taurocyamine [Riftia pachyptila]; 14.3 s-1 for Taurocyamine [Arenicola brasiliensis]
Specific activity: 0.298 µmol/min/mg (arginine) [Riftia pachyptila]; 0.855 µmol/min/mg (lombricine) [Riftia pachyptila]; 3.25 µmol/min/mg (lombricine) [Riftia pachyptila]; 3.65 µmol/min/mg (glycocyamine) [Riftia pachyptila]; 4.04 µmol/min/mg (taurocyamine) [Riftia pachyptila]; 10.4 µmol/min/mg (taurocyamine) [Riftia pachyptila]
Localisation: cytoplasm [Riftia pachyptila, Arenicola brasiliensis]; mitochondrion [Riftia pachyptila, Arenicola brasiliensis]
Source tissue: plume (a small part of the plume) [Riftia pachyptila]; vestimentum [Riftia pachyptila]
Molecular weight: 40830 Da (calculated from amino acid sequence) [Riftia pachyptila]
pI: 7.98 (calculated) [Riftia pachyptila]
Stability: structurally very unstable, gradual loss of enzyme activity even when it is stored on ice for several hours [Riftia pachyptila]
Cloning: expression in Escherichia coli TB1 [Riftia pachyptila]
Purification: recombinant protein is purified by affinity chromatography using amylose resin [Riftia pachyptila]
Names used: MiTK [Arenicola brasiliensis]; phosphagen kinase [Riftia pachyptila]; taurocyamine kinase [Riftia pachyptila, Arenicola brasiliensis]; TK [Arenicola brasiliensis]

Tanaka, K.; Uda, K.; Shimada, M.; Takahashi, K.I.; Gamou, S.; Ellington, W.R.; Suzuki, T. Evolution of the cytoplasmic and mitochondrial phosphagen kinases unique to annelid groups (2007), J. Mol. Evol., 65, 616-625.
Organisms: Arenicola brasiliensis
Protein: Q4AEC5
Localisation: cytoplasm; mitochondrion
Names used: MiTK (mitochondrial enzyme); TK (cytoplasmic enzyme)

Awama, A.M.; Paracuellos, P.; Laurent, S.; Dissous, C.; Marcillat, O.; Gouet, P. Crystallization and x-ray analysis of the Schistosoma mansoni guanidino kinase (2008), Acta Crystallogr. Sect. F, F64, 854-857.
Organisms: Schistosoma mansoni
Protein: Smp_194770 (P16641) (cercariae, Puerto Rican strain, cloned into a pET21 plasmid without any tag, expression in Escherichia coli BL21 (DE3))
Substrates and products: recombinant enzyme shows catalytic activity with several guanidylic compounds, the highest activity being measured with taurocyamine, taurocyamine may not be the physiological substrate and that Schistosoma mansoni may use another phosphagen
Molecular weight: 80000 Da
Crystal structure: sitting-drop vapour-diffusion, 100 mM MES, pH 6.5, 25%(w/v) PEG 3000, 290 K, unit-cell parameters a = 52.7, b = 122.1, c = 63.2 A , beta = 108.5°, space group P21, 2.8 A resolution on ESRF beamline ID29
Purification: affinity chromatogrphy, concentrated to 10 mg ml-1 by lyophilization and resolubilized in MilliQ water, the purity is verified by the presence of a single band on overloaded Coomassie Blue-stained SDS-PAGE
Application: drug development (Schistosoma mansoni is a trematode flatworm that has been identified as the aetiological agent of schistosomiasis, a disease that affects about 200 million people worldwide)
Names used: guanidino kinase; SmGK

Suzuki, T.; Uda, K.; Adachi, M.; Sanada, H.; Tanaka, K.; Mizuta, C.; Ishida, K.; Ellington, W.R. Evolution of the diverse array of phosphagen systems present in annelids (2008), Comp. Biochem. Physiol. B, 152, 60-66.
Organisms: Arenicola brasiliensis
Protein: Q4AEC5, Q4AEC6 (Q4AEC5: rekombinant enzyme; Q4AEC6: recombinant enzyme)
Natural substrates and products: ATP + D-lombricine -> ADP + N-phospho-D-lombricine; ATP + glycocyamine -> ADP + N-phosphoglycocyamine; ATP + taurocyamine <=> ADP + N-phosphotaurocyamine; cytoplasmic TK shows activity only for D-lombricine and taurocyamine (the second activity being in the range of 15% to that for the main substrate), no activity for creatine; no activity for creatine; the mitochondrial isoform of MiTK shows high activity for glycocyamine (48%), in addition to D-lombricine (80%), the MiTK also shows weak but significant activity for L-arginine (0.2%)
Localisation: cytoplasm; mitochondrion (annelid-specific enzyme)
Names used: MiTK; taurocyamine kinase

Jarilla, B.R.; Tokuhiro, S.; Nagataki, M.; Hong, S.J.; Uda, K.; Suzuki, T.; Agatsuma, T. Molecular characterization and kinetic properties of a novel two-domain taurocyamine kinase from the lung fluke Paragonimus westermani (2009), FEBS Lett., 583, 2218-2224.
Organisms: Paragonimus westermani
Protein: C7BCG0
Substrates and products: ATP + taurocyamine -> ADP + N-phosphotaurocyamine
Cofactors: ATP
KM: 0.57 mM for Taurocyamine; 0.98 mM for ATP; 33.44 mM for Taurocyamine
kcat/KM: 58.67 mM-1 s-1 for Taurocyamine
Molecular weight: 80220 Da (calculated from amino acid sequence)
pI: 7.9 (calculated from amino acid sequence)
Cloning: expressed in Escherichia coli TB1 cells
Purification: amylose resin column chromatography, gel filtration

Uda, K.; Kuwasaki, A.; Shima, K.; Matsumoto, T.; Suzuki, T. The role of Arg-96 in Danio rerio creatine kinase in substrate recognition and active center configuration (2009), Int. J. Biol. Macromol., 44, 413-418.
Organisms: Danio rerio
Substrates and products: ATP + taurocyamine -> ADP + N-phosphotaurocyamine
Cofactors: ATP
Names used: the K95Y mutant of lombricine kinase functions as taurocyamine kinase

Tanaka, K.; Matsumoto, T.; Suzuki, T. Identification of amino acid residues responsible for taurocyamine binding in mitochondrial taurocyamine kinase from Arenicola brasiliensis (2011), Biochim. Biophys. Acta, 1814, 1219-1225.
Organisms: Arenicola brasiliensis
Protein: Q4AEC6
Substrates and products: ATP + taurocyamine -> ADP + N-phosphotaurocyamine
KM: 0.082 mM for Taurocyamine (mutant enzyme K95Y, in 100 mM Tris-HCl, at pH 8.0 and 25°C); 0.14 mM for Taurocyamine (mutant enzyme T68A/K95Y, in 100 mM Tris-HCl, at pH 8.0 and 25°C); 0.153 mM for Taurocyamine (mutant enzyme K69A/K95Y, in 100 mM Tris-HCl, at pH 8.0 and 25°C); 0.184 mM for Taurocyamine (mutant enzyme H67A/K95Y, in 100 mM Tris-HCl, at pH 8.0 and 25°C); 0.205 mM for Taurocyamine (mutant enzyme K95A, in 100 mM Tris-HCl, at pH 8.0 and 25°C); 0.217 mM for Taurocyamine (mutant enzyme K69R/K95Y, in 100 mM Tris-HCl, at pH 8.0 and 25°C); 0.278 mM for Taurocyamine (mutant enzyme K95I, in 100 mM Tris-HCl, at pH 8.0 and 25°C); 0.287 mM for Taurocyamine (mutant enzyme K95R, in 100 mM Tris-HCl, at pH 8.0 and 25°C); 0.313 mM for Taurocyamine (mutant enzyme K95H, in 100 mM Tris-HCl, at pH 8.0 and 25°C); 0.332 mM for Taurocyamine (mutant enzyme T70A/K95Y, in 100 mM Tris-HCl, at pH 8.0 and 25°C); 0.603 mM for Taurocyamine (mutant enzyme V71A/K95Y, in 100 mM Tris-HCl, at pH 8.0 and 25°C); 0.718 mM for Taurocyamine (mutant enzyme T68A, in 100 mM Tris-HCl, at pH 8.0 and 25°C); 0.742 mM for Taurocyamine (mutant enzyme K69R, in 100 mM Tris-HCl, at pH 8.0 and 25°C); 0.813 mM for Taurocyamine (mutant enzyme H67A, in 100 mM Tris-HCl, at pH 8.0 and 25°C); 0.913 mM for Taurocyamine (wild type enzyme, in 100 mM Tris-HCl, at pH 8.0 and 25°C); 1.228 mM for Taurocyamine (mutant enzyme K69A, in 100 mM Tris-HCl, at pH 8.0 and 25°C); 1.868 mM for Taurocyamine (mutant enzyme T70A, in 100 mM Tris-HCl, at pH 8.0 and 25°C); 2.091 mM for Taurocyamine (mutant enzyme V71A, in 100 mM Tris-HCl, at pH 8.0 and 25°C); 13.28 mM for Taurocyamine (mutant enzyme K95E, in 100 mM Tris-HCl, at pH 8.0 and 25°C)
Localisation: mitochondrion
Variants: H67A (the mutant shows a decreased Km value compared to the wild type enzyme); H67A/K95Y (the mutant shows significantly decreased Km value compared to the wild type enzyme); K69A (the mutant shows significantly increased Km value compared to the wild type enzyme); K69A/K95Y (the mutant shows significantly decreased Km value compared to the wild type enzyme); K69R (the mutant shows significantly decreased Km value compared to the wild type enzyme); K69R/K95Y (the mutant shows significantly decreased Km value compared to the wild type enzyme); K95A (the mutant shows a 10fold increase in affinity for glycocyamine and has a 7.5fold higher catalytic efficiency for glycocyamine than the wild type enzyme); K95E (activity is largely lost in this mutant); K95H (the mutant has a 3fold higher affinity for taurocyamine); K95I (the mutant has a 3fold higher affinity for taurocyamine); K95R (the mutant has a 3fold higher affinity for taurocyamine); K95Y (an increase in substrate concentration causes a decrease in initial velocity of the reaction performed by this mutant (substrate inhibition)); T68A (the mutant shows significantly decreased Km value compared to the wild type enzyme); T68AA/K95Y (the mutant shows significantly decreased Km value compared to the wild type enzyme); T70A (the mutant shows significantly increased Km value compared to the wild type enzyme); T70A/K95Y (the mutant shows significantly decreased Km value compared to the wild type enzyme); V71A (the mutant shows significantly increased Km value compared to the wild type enzyme and acts like a glycocyamine kinase, rather than a tauromycine kinase); V71A/K95Y (the mutant shows significantly decreased Km value compared to the wild type enzyme)
Cloning: the maltose binding protein-fused enzyme is expressed in Escherichia coli BL21(DE3) cells

Uda, K.; Hoshijima, M.; Suzuki, T. A novel taurocyamine kinase found in the protist Phytophthora infestans (2013), Comp. Biochem. Physiol. B, 165, 42-48.
Organisms: Phytophthora infestans
Substrates and products: ATP + beta-guanidinopropionic acid -> ? (isoform PK1 shows 14% and isoform PK2 7% activity compared to tauromycine); ATP + taurocyamine -> ADP + N-phosphotaurocyamine (strong activity); no activity with L-arginine, D-arginine, creatine, glycocyamine, gamma-guanidinobutyric acid, homoarginine, methylguanidine and L-acetylguanidine
KM: 0.269 mM for Taurocyamine (isoform PK1, in 100 mM Tris-HCl, at pH 8.0 and 25°C); 0.969 mM for Taurocyamine (isoform PK2, in 100 mM Tris-HCl, at pH 8.0 and 25°C)
Subunits: x * 40000, isoform PK1, SDS-PAGE; x * 80000, isoform PK2, SDS-PAGE
Molecular weight: 40000 Da (x * 40000, isoform PK1, SDS-PAGE); 80000 Da (x * 80000, isoform PK2, SDS-PAGE)
Names used: PK1 (isoform); PK2 (isoform)

Palmer, A.; Begres, B.N.; Van Houten, J.M.; Snider, M.J.; Fraga, D. Characterization of a putative oomycete taurocyamine kinase: implications for the evolution of the phosphagen kinase family (2013), Comp. Biochem. Physiol. B, 166, 173-181.
Organisms: Phytophthora sojae, Phytophthora sojae P6497
Protein: PHYSODRAFT_566100 (G5ADV1) (gene PHYSODRAFT_566100) [Phytophthora sojae, Phytophthora sojae P6497]
Natural substrates and products: ATP + glycocyamine -> ADP + N-phosphoglycocyamine (low activity) [Phytophthora sojae, Phytophthora sojae P6497]; ATP + taurocyamine -> ADP + N-phosphotaurocyamine [Phytophthora sojae, Phytophthora sojae P6497]; the phosphagen kinases in the invertebrates are observed to utilize other guanidino substrates. These include arginine, glycocyamine, taurocyamine, lombricine, hypotaurocyamine, and opheline. Analysis of phosphagen formation by 31P NMR, overview [Phytophthora sojae, Phytophthora sojae P6497]
Substrates and products: no kinase activity with the more ubiquitous guanidinium substrates, creatine or arginine [Phytophthora sojae, Phytophthora sojae P6497]
Cofactors: ATP [Phytophthora sojae]
Metals and ions: Mg2+ (required) [Phytophthora sojae]
KM: steady-state kinetic analysis, overview. Analysis of quaternary structure and cooperativity in ligand-binding by ITC: absence of inter-subunit cooperativity in forming the PsTKTSAC [Phytophthora sojae]; 0.52 mM for Taurocyamine (recombinant enzyme, pH 9.0, 30°C) [Phytophthora sojae]; 1.8 mM for ATP (recombinant enzyme, pH 9.0, 30°C, with taurocyamine) [Phytophthora sojae]; 4.6 mM for ATP (recombinant enzyme, pH 9.0, 30°C, with glycocyamine) [Phytophthora sojae]; 6.1 mM for glycocyamine (recombinant enzyme, pH 9.0, 30°C) [Phytophthora sojae]
kcat: 1.4 s-1 for glycocyamine (recombinant enzyme, pH 9.0, 30°C) [Phytophthora sojae]; 94.1 s-1 for Taurocyamine (recombinant enzyme, pH 9.0, 30°C) [Phytophthora sojae]
kcat/KM: 0.23 mM-1 s-1 for glycocyamine (recombinant enzyme, pH 9.0, 30°C) [Phytophthora sojae]; 180 mM-1 s-1 for Taurocyamine (recombinant enzyme, pH 9.0, 30°C) [Phytophthora sojae]
Function: evolution (the enzyme belongs to the phosphagen kinases family of enzymes. Phylogenetic analysis of oomycete enzymes, overview) [Phytophthora sojae]; physiological function (within animal species, these enzymes play a critical role in energy homeostasis by catalyzing the reversible transfer of a high-energy phosphoryl group from Mg-ATP to an acceptor molecule containing a guanidinium group) [Phytophthora sojae]
Subunits: dimer (2 + 51000, about, sequence calculation, the enzyme is dimeric but lacks cooperativity between the subunits in forming a transition state analogue complex) [Phytophthora sojae]
pH optimum: 9 (assay at) [Phytophthora sojae]
Temperature optimum: 30 °C (assay at) [Phytophthora sojae]
Cloning: gene PHYSODRAFT_566100, DNA and amino acid sequence determination and analysis, phylogenetic analysis, recombinant expression of N-terminal His6-PsPK protein in Escherichia coli strain Rosetta 2 (DE3) [Phytophthora sojae]
Purification: recombinant N-terminal His6-PsPK protein from Escherichia coli strain Rosetta 2 (DE3) by nickel affinity chromatography, ultrafiltration, and gel filtration [Phytophthora sojae]
Names used: hypotaurocyamine kinase [Phytophthora sojae]

Jarilla, B.R.; Tokuhiro, S.; Nagataki, M.; Uda, K.; Suzuki, T.; Acosta, L.P.; Agatsuma, T. The role of Y84 on domain 1 and Y87 on domain 2 of Paragonimus westermani taurocyamine kinase: insights on the substrate binding mechanism of a trematode phosphagen kinase (2013), Exp. Parasitol., 135, 695-700.
Organisms: Paragonimus westermani
Protein: C7BCG0
Natural substrates and products: ATP + taurocyamine -> ADP + N-phosphotaurocyamine
Substrates and products: ATP + taurocyamine -> ADP + N-phosphotaurocyamine; ATP + taurocyamine the enzyme has a unique substrate binding mechanism; products: ADP + N-phosphotaurocyamine
Cofactors: ATP
Metals and ions: Mg2+ required
Function: the residues Y84 and Y87 of domains 1 and 2, respetively are required for catalytic activity, while the residues A59 and A62 in the GS region of domains 1 and 2, respectively, have a key role in substrate binding
Variants: A59G site-directed mutagenesis on domain 1, the mutant shows a high decrease in affinity and activity for taurocyamine compared to the wild-type enzyme; A62G site-directed mutagenesis on domain 2, inactive mutant; G58R site-directed mutagenesis on domain 1, the mutant shows slightly decreased affinity for taurocyamine and a slightly increased activity for taurocyamine compared to the wild-type enzyme; I60V site-directed mutagenesis on domain 1, the mutant shows decreased affinity and activity for taurocyamine compared to the wild-type enzyme; I63V site-directed mutagenesis on domain 2, the mutant shows decreased affinity and activity for taurocyamine compared to the wild-type enzyme; R61L site-directed mutagenesis on domain 2, the mutant shows decreased affinity and activity for taurocyamine compared to the wild-type enzyme; Y84E site-directed mutagenesis on domain 1, almost inactive mutant; Y84H site-directed mutagenesis on domain 1, the mutant shows decreased affinity and activity for taurocyamine compared to the wild-type enzyme; Y84I site-directed mutagenesis on domain 1, the mutant shows decreased affinity and activity for taurocyamine compared to the wild-type enzyme; Y84R site-directed mutagenesis on domain 1, inactive mutant; Y87E site-directed mutagenesis on domain 2, inactive mutant; Y87H site-directed mutagenesis on domain 2, inactive mutant; Y87I site-directed mutagenesis on domain 2, inactive mutant; Y87R site-directed mutagenesis on domain 2, inactive mutant
Subunits: More the enzyme contains two domains, domain 1 and domain 2. The two domains function independently
Cloning: sequence comparisons, recombinant expression of enzyme domain1 and domain2 mutants in Escherichia coli strain TB1

Merceron, R.; Awama, A.M.; Montserret, R.; Marcillat, O.; Gouet, P. The substrate-free and -bound crystal structures of the duplicated taurocyamine kinase from the human parasite Schistosoma mansoni (2015), J. Biol. Chem., 290, 12951-12963.
Organisms: Schistosoma mansoni
Protein: Smp_194770 (P16641)
Reaction and mechanism: ATP + taurocyamine = ADP + N-phosphotaurocyamine (an arginine residue of the phosphagen specificity loop is crucial for substrate specificity, mechanism and structure-function relationship, overview)
Natural substrates and products: ATP + taurocyamine <=> ADP + N-phosphotaurocyamine
Substrates and products: ATP + taurocyamine <=> ADP + N-phosphotaurocyamine (the enzyme catalyzes the reversibleMg2-dependent transfer of a phosphoryl group between ATP and taurocyamine)
Cofactors: ADP; ATP
Metals and ions: Mg2+ (dependent on)
Function: evolution (the enzyme belongs to the phosphagen kinase (PK) family. Schistosoma mansoni taurocyamine SmTK is derived from gene duplication, as are all known trematode taurocyamine kinases)
Variants: C268S (site-directed mutagenesis); C268S/C631S (site-directed mutagenesis); C631S (site-directed mutagenesis)
Subunits: the two unliganded lobes present a canonical open conformation and interact via their respective C- and N-terminal domains at a helix-mediated interface. The two lobes function independently
Crystal structure: purified recombinant wild-type and mutant enzymes complexed with taurocyamine or L-arginine, sitting drop vapor diffusion method, mixing of 5 mg/ml protein in 20mM Tris-HCl, pH 8.5, with reservoir solution, containing 200mM diammonium tartrate, pH 5.4, 20% w/v PEG 3350, 20% v/v ethylene glycol, in a 2:1 or 1:1 protein/solution volume ratio, 2 weeks, 20°C, X-ray diffraction structure determination and analysis at 2.2 A resolution leads to a small angle x-ray scattering model of SmTK-TSA in solution with two closed active sites, molecular replacement. The SmTK crystal is soaked with the dead end transition state analogue components taurocyamine-NO3 2-MgADP
Cloning: recombinant overexpression of wild-type and mutant enzymes in Escherichia coli strain BL21(DE3), subcloning in Escherichia coli strain DH5alpha
Purification: recombinant wild-type and mutant enzymes from Escherichia coli strain BL21(DE3) by Blue Sepharose affinity and anion exchange chromatography, followed by ultrafiltration

Xiao, J.Y.; Lee, J.Y.; Tokuhiro, S.; Nagataki, M.; Jarilla, B.R.; Nomura, H.; Kim, T.I.; Hong, S.J.; Agatsuma, T. Molecular cloning and characterization of taurocyamine kinase from Clonorchis sinensis: a candidate chemotherapeutic target (2013), PLoS Negl. Trop. Dis., 7, e2548.
Organisms: Clonorchis sinensis
Protein: CLF_107872 (G7YHA8) (gene CLF_107872)
Natural substrates and products: ATP + taurocyamine -> ADP + N-phosphotaurocyamine
Substrates and products: ATP + taurocyamine -> ADP + N-phosphotaurocyamine (high substrate specificity for taurocyamine); residues R58, I60 and Y84 of domain 1, and H60, I63 and Y87 of domain 2 participate in binding taurocyamine. Recombinant CsTK enzyme protein has low sensitivity and specificity toward Clonorchis sinensis and platyhelminth-infected human sera on ELISA
Cofactors: ATP
Metals and ions: Mg2+ (required)
KM: comparisons of wild-type and mutant enzyme kinetics, overview; 0.35 mM for Taurocyamine (recombinant domain D1, pH 8.0, 25°C); 0.46 mM for ATP (recombinant domain D1, pH 8.0, 25°C); 0.48 mM for Taurocyamine (recombinant domain D2, pH 8.0, 25°C); 0.49 mM for Taurocyamine (recombinant full-length enzyme, pH 8.0, 25°C); 0.75 mM for ATP (recombinant domain D2, pH 8.0, 25°C); 0.78 mM for ATP (recombinant full-length enzyme, pH 8.0, 25°C)
kcat: 4.5 s-1 for ATP (recombinant domain D2, pH 8.0, 25°C); 4.5 s-1 for Taurocyamine (recombinant domain D2, pH 8.0, 25°C); 17.78 s-1 for ATP (recombinant full-length enzyme, pH 8.0, 25°C); 17.78 s-1 for Taurocyamine (recombinant full-length enzyme, pH 8.0, 25°C); 22.59 s-1 for ATP (recombinant domain D1, pH 8.0, 25°C); 22.59 s-1 for Taurocyamine (recombinant domain D1, pH 8.0, 25°C)
Function: evolution (the enzyme belongs to the highly conserved phosphagen (PK) kinase family of enzymes. The polypeptide is homologous to taurocyamine kinase (TK) of the invertebrate animals and consists of two contiguous domains. Clonorchis sinensis CsTK gene consists of 13 exons intercalated with 12 introns. This suggests an evolutionary pathway originating from an arginine kinase gene group, and distinguishes annelid taurocyamine kinase from the general creatine kinase phylogenetic group)
Source tissue: egg (intra-uterine); integument; intestine; enzyme expression is distributed in locomotive and reproductive organs of adult worms. The enzyme is stably expressed in both the adult and metacercariae stages, quantitative real time PCR expression analysis, overview. Immunohistochemic analysis; seminal vesicle; sperm; sucker (oral and ventral suckers); testis
Variants: H61A (site-directed mutagenesis of a domain 2 residue, the enzyme mutant shows altered kinetics and reduced activity compared to the wild-type enzyme); H61A (site-directed mutagenesis of TKD1D2 in D2 region, the enzyme mutant shows altered kinetics and reduced activity compared to the wild-type enzyme); I60A (site-directed mutagenesis of a domain 1 residue, the enzyme mutant shows altered kinetics and reduced activity compared to the wild-type enzyme); I60A (site-directed mutagenesis of TKD1D2 in D1 region, the enzyme mutant shows altered kinetics and reduced activity compared to the wild-type enzyme); I63A (site-directed mutagenesis of a domain 2 residue, the enzyme mutant shows altered kinetics and reduced activity compared to the wild-type enzyme); I63A (site-directed mutagenesis of TKD1D2 in D2 region, the enzyme mutant shows altered kinetics and reduced activity compared to the wild-type enzyme); R58A (site-directed mutagenesis of a domain 1 residue, the enzyme mutant shows altered kinetics and reduced activity compared to the wild-type enzyme); R58A (site-directed mutagenesis of TKD1D2 in D1 region, the enzyme mutant shows altered kinetics and reduced activity compared to the wild-type enzyme); Y84A (site-directed mutagenesis of a domain 1 residue, the enzyme mutant shows altered kinetics and reduced activity compared to the wild-type enzyme); Y84A (site-directed mutagenesis of TKD1D2 in D1 region, the enzyme mutant shows altered kinetics and reduced activity compared to the wild-type enzyme); Y84R (site-directed mutagenesis of a domain 1 residue, the enzyme mutant shows altered kinetics and reduced activity compared to the wild-type enzyme); Y84R (site-directed mutagenesis of TKD1D2 in D1 region, the enzyme mutant shows altered kinetics and reduced activity compared to the wild-type enzyme); Y87A (site-directed mutagenesis of a domain 2 residue, the enzyme mutant shows altered kinetics and reduced activity compared to the wild-type enzyme); Y87A (site-directed mutagenesis of TKD1D2 in D2 region, the enzyme mutant shows altered kinetics and reduced activity compared to the wild-type enzyme); Y87R (site-directed mutagenesis of a domain 2 residue, the enzyme mutant shows altered kinetics and reduced activity compared to the wild-type enzyme); Y87R (site-directed mutagenesis of TKD1D2 in D2 region, the enzyme mutant shows altered kinetics and reduced activity compared to the wild-type enzyme)
Subunits: monomer (1 * 42000, SDS-PAGE, recombinant detagged D1 domain, SDS-PAGE, 1 * 80000, recombinant full-length enzyme, SDS-PAGE)
Molecular weight: 39720 Da (sequence calculation, D2 domain); 40570 Da (sequence calculation, D1 domain); 42000 Da; 80000 Da; 80270 Da (sequence calculation, full-length enzyme)
pH optimum: 8 (assay at)
Temperature optimum: 25 °C (assay at)
pI: 7.39 (sequence calculation, D2 domain); 7.88 (sequence calculation, full-length enzyme); 8.09 (sequence calculation, D1 domain)
Cloning: gene CLF_107872, DNA and amino acid sequence determination and analysis, sequence comarisons and phylogenetic analysis, the coding region of the cDNA of D1D2 is cloned into the pMAL-c2 vector and expressed as maltose binding protein fusion protein in Escherichia coli strain TB1, quantitative real-time PCR enzyme expression analysis. Recombinant expression of N-terminally GST-tagged enzyme D1 and D2 mutants in Escherichia coli strain BL21(DE3) pLysS
Purification: recombinant enzyme coding region as maltose binding protein fusion protein from Escherichia coli strain TB1 by amylose affinity chromatography too homogeneity. Recombinant N-terminally GST-tagged enzyme D1 and D2 mutants from Escherichia coli strain BL21(DE3) pLysSby glutathione affinity chromatography, the GST-tag is cleaved off by thrombin treatment
Application: pharmacology (the enzyme is a candidate chemotherapeutic target)
Names used: CsTK